Ortholog: xanthine dehydrogenase FAD-binding subunit
KEGG ortholog K13479
Symbol: ygeT, xdhB
EC: 1.17.1.4

## Reactions catalysed
  Hypoxanthine + NAD+ + H2O <=> Xanthine + NADH + H+ (R01768)
  Xanthine + NAD+ + H2O <=> Urate + NADH + H+ (R02103)

## Pathways
  Purine metabolism (map00230)
  Metabolic pathways (map01100)
  Microbial metabolism in diverse environments (map01120)
  Nucleotide metabolism (map01232)

## Modules
  Purine degradation, xanthine => urea (M00546)
  Adenine ribonucleotide degradation, AMP => Urate (M00958)
  Guanine ribonucleotide degradation, GMP => Urate (M00959)

## Functional classification
  Enzymes > 1. Oxidoreductases > 1.17  Acting on CH or CH2 groups > 1.17.1  With NAD+ or NADP+ as acceptor > 1.17.1.4  xanthine dehydrogenase

## Genes in model organisms
  Escherichia coli K-12 MG1655: xdhB
  Bacillus subtilis subsp. subtilis 168: pucC

## Cross-references
  COG: COG1319
  GO: 0004854

## References
  Xi H et al. Purine catabolism in Escherichia coli and function of xanthine dehydrogenase in purine salvage. J Bacteriol 182:5332-41 (2000) doi:10.1128/JB.182.19.5332-5341.2000
